# Neuronal nicotinic acetylcholine receptor complex, 2xalpha4-3xbeta2
Organism: Gallus gallus
Complex Portal accession: CPX-173
Also called: ionotropic acetylcholine receptor complex; neuronal acetylcholine receptor; alpha4-beta2; neuronal nicotinic acetylcholine-gated ion channel complex; neuronal nicotinic cholinergic receptor complex, alpha4-beta2; neuronal nicotinic acetylcholine-gated receptor-channel complex; neuronal nicotinic acetylcholine-gated cation channel complex; neuronal nicotinic acetylcholine-gated receptor complex
Assembly: Heteropentamer

A ligand-gated ion channel receptor complex that is sensitive to endogenous achetylcholine and exogenous nicotinic agents. Ligand binding causes a conformational change of the receptor resulting in the formation of a pore that is permeable to Na+ and/or Ca2+ (inward) and K+ (outward) thereby depolarising the neuron. Mediates fast, short-lived, mainly pre-synaptic transmission of neurotransmitters. Major receptor in Central Nervous System and predominantly found in cerebellum, cortex, forebrain, hippocampus, mesencephalon, striatum, superior colliculus and thalamus. Up-regulated by pro-inflammatory cytokines, for example TNF-alpha.

Properties: The alpha4-beta2 complex is found with stoichiometry of 2:3 and 3:2 (CPX-172); the 2:3-type is the receptor that is most sensitive to nicotine exposure and desensitisation. Upon chronic exposure it takes over from the 3:2-type. The 3:2-type is the acetylcholine receptor most permeable to Ca2+. The alpha subunit always supplies the ‘plus’-side of the ligand binding interface and determines ligand affinity whilst any subunit can supply the ‘minus’-binding side which determines ligand selectivity. At least two ligand binding sides are present. Each subunit has four transmembrane domains and the transmembrane domains line the channel, influencing channel conductance and ion selectivity. Signal sequences guide cotranslational assembly in the ER membrane. Palmitoylation of cysteine residues during assembly influences cell-specific expression on the plasma membrane. N-linked, NH2-terminal glycosylation is required for insertion into the plasma membrane. Phosphorylation of the cytoplasmic loop regulates assembly, expression and function. MW ~290 kD for pentamer.

Gene Ontology: membrane depolarization (GO:0051899); acetylcholine binding (GO:0042166); nicotinic acetylcholine-gated receptor-channel complex (GO:0005892); acetylcholine-gated cation channel activity (GO:0022848)

Components:
1. CHRNA4 processed chain (Neuronal acetylcholine receptor subunit alpha-4, UniProt P09482-PRO_0000000355), 2 copies
2. CHRNB2 processed chain (Neuronal acetylcholine receptor subunit beta-2, UniProt P09484-PRO_0000000382), 3 copies

Ligands: acetylcholine (CHEBI:15355); nicotine (CHEBI:18723)
Evidence: physical interaction evidence used in manual assertion (ECO:0000353); intact:EBI-10766454
References: PMID 25460185, PMID 15470079, PMID 25869137, PMID 19126755, PMID 10353988, PMID 19481063